Probable quinol monooxygenase ygiN (ygiN, b3029, UniProt P0ADU2); also called QuMo

Organism: Escherichia coli K-12 MG1655
EC: 1.-.-.-
General function: Involved in oxidoreductase activity
Specific function: Can oxidize menadiol to menadione

Reactions
Menaquinol 8 + 2 Oxygen => 2 Hydrogen ion + Menaquinone 8 + 2 Superoxide anion

Metabolites
Hydrogen ion; Menadiol; Menaquinol 8; Oxygen; Superoxide anion; Ubiquinol-8; Ubiquinone-8

Gene Ontology
Component: cell part; cytoplasm; intracellular part
Function: catalytic activity; oxidoreductase activity
Process: antibiotic biosynthetic process; antibiotic metabolic process; cellular metabolic process; drug metabolic process; metabolic process

References
PMID 15613473, PMID 9278503, PMID 7568050, PMID 10493123, PMID 16738553, PMID 9298646, PMID 9868784, PMID 9600841